ZNF444: innate immunity interactions
Curated in InnateDB. Organism: Homo sapiens.

Phosphorylation of ZNF444 by SRPK1 (phosphorylation reaction; SRPK1 as enzyme, ZNF444 as enzyme target). protein kinase assay, PMID 23602568
ZNF24 interacts with ZNF444 (physical association). anti tag coimmunoprecipitation, epithelial cell, embryonic kidney cell line, PMID 26186194
ZNF397 interacts with ZNF444 (physical association). anti tag coimmunoprecipitation, epithelial cell, embryonic kidney cell line, PMID 26186194
ZNF434 interacts with ZNF444 (physical association). anti tag coimmunoprecipitation, epithelial cell, embryonic kidney cell line, PMID 26186194
ZNF444 interacts with AHCYL1 (physical association). anti tag coimmunoprecipitation, epithelial cell, embryonic kidney cell line, PMID 26186194
ZNF444 interacts with AHCYL2 (physical association). anti tag coimmunoprecipitation, epithelial cell, embryonic kidney cell line, PMID 26186194
ZNF444 interacts with CCDC6 (physical association). anti tag coimmunoprecipitation, epithelial cell, embryonic kidney cell line, PMID 26186194
ZNF444 interacts with KLHL15 (physical association). anti tag coimmunoprecipitation, epithelial cell, embryonic kidney cell line, PMID 26186194
ZNF444 interacts with MIA3 (physical association). anti tag coimmunoprecipitation, epithelial cell, embryonic kidney cell line, PMID 26186194
ZNF444 interacts with RBM22 (physical association). anti tag coimmunoprecipitation, epithelial cell, embryonic kidney cell line, PMID 26186194
ZNF444 interacts with SCAND1 (physical association). anti tag coimmunoprecipitation, epithelial cell, embryonic kidney cell line, PMID 26186194
ZNF444 interacts with SCAND3 (physical association). anti tag coimmunoprecipitation, epithelial cell, embryonic kidney cell line, PMID 26186194
ZNF444 interacts with STRN3 (physical association). anti tag coimmunoprecipitation, epithelial cell, embryonic kidney cell line, PMID 26186194
ZNF444 interacts with STRN4 (physical association). anti tag coimmunoprecipitation, epithelial cell, embryonic kidney cell line, PMID 26186194
ZNF444 interacts with YBEY (physical association). anti tag coimmunoprecipitation, epithelial cell, embryonic kidney cell line, PMID 26186194
ZNF444 interacts with ZKSCAN3 (physical association). anti tag coimmunoprecipitation, epithelial cell, embryonic kidney cell line, PMID 26186194
ZNF444 interacts with ZKSCAN4 (physical association). anti tag coimmunoprecipitation, epithelial cell, embryonic kidney cell line, PMID 26186194
ZNF444 interacts with ZNF174 (physical association). anti tag coimmunoprecipitation, epithelial cell, embryonic kidney cell line, PMID 26186194
ZNF444 interacts with ZNF192 (physical association). anti tag coimmunoprecipitation, epithelial cell, embryonic kidney cell line, PMID 26186194
ZNF444 interacts with ZNF446 (physical association). anti tag coimmunoprecipitation, epithelial cell, embryonic kidney cell line, PMID 26186194
ZNF444 interacts with ZNF579 (physical association). anti tag coimmunoprecipitation, epithelial cell, embryonic kidney cell line, PMID 26186194
ZNF444 interacts with ZSCAN30 (physical association). anti tag coimmunoprecipitation, epithelial cell, embryonic kidney cell line, PMID 26186194